Equation: ethanolamine + ATP = phosphoethanolamine + ADP + H(+)
Left side:
- ethanolamine [ethanolaminium(1+)]: CHEBI:57603; formula C2H8NO, charge 1; SMILES [NH3+]CCO
- ATP [ATP(4−)]: CHEBI:30616; formula C10H12N5O13P3, charge -4; SMILES Nc1ncnc2c1ncn2[C@@H]1O[C@H](COP(=O)([O-])OP(=O)([O-])OP(=O)([O-])[O-])[C@@H](O)[C@H]1O
Right side:
- phosphoethanolamine [O-phosphonatoethanaminium(1−)]: CHEBI:58190; formula C2H7NO4P, charge -1; SMILES [NH3+]CCOP(=O)([O-])[O-]
- ADP [ADP(3−)]: CHEBI:456216; formula C10H12N5O10P2, charge -3; SMILES Nc1ncnc2c1ncn2[C@@H]1O[C@H](COP(=O)([O-])OP(=O)([O-])[O-])[C@@H](O)[C@H]1O
- H(+) [hydron]: CHEBI:15378; formula H, charge 1; SMILES [H+]
Reaction SMILES (left to right): [NH3+]CCO.NC1=NC=NC2=C1N=CN2[C@@H]1O[C@H](COP(=O)([O-])OP(=O)([O-])OP(=O)([O-])[O-])[C@@H](O)[C@H]1O>>[NH3+]CCOP(=O)([O-])[O-].NC1=NC=NC2=C1N=CN2[C@@H]1O[C@H](COP(=O)([O-])OP(=O)([O-])[O-])[C@@H](O)[C@H]1O.[H+]
Status: approved, chemically balanced.

Enzymes curated in Swiss-Prot (19 proteins, 9 organisms):
- Caenorhabditis elegans: cka-2 (Q22942; experimental; PMID:12758145)
- Drosophila melanogaster (Fruit fly): eas (P54352; physiological direction left-to-right; experimental; PMID:7923374)
- Homo sapiens (Human): CHKA (P35790; physiological direction left-to-right; experimental; PMID:17007874, PMID:19915674); ETNK1 (Q9HBU6; physiological direction left-to-right; experimental; PMID:11044454); ETNK2 (Q9NVF9; by similarity); CHKB (Q9Y259; physiological direction left-to-right; experimental; PMID:19915674)
- Mus musculus (Mouse): Etnk2 (A7MCT6; experimental; PMID:16861741); Chka (O54804; physiological direction left-to-right; by similarity); Chkb (O55229; physiological direction left-to-right; by similarity); Etnk1 (Q9D4V0; physiological direction left-to-right; by similarity)
- Saccharomyces cerevisiae (strain ATCC 204508 / S288c) (Baker's yeast): CKI1 (P20485; physiological direction left-to-right; experimental; PMID:10329685, PMID:2536698); EKI1 (Q03764; physiological direction left-to-right; experimental; PMID:10329685)
- Arabidopsis thaliana (Mouse-ear cress): EMB1187 (O81024)
- Dictyostelium discoideum (Social amoeba): etnkB (Q554D8); etnkA (Q869T9)
- Nematostella vectensis (Starlet sea anemone): etnk (A7SK27)
- Rattus norvegicus (Rat): Etnk2 (D3ZRW8; by similarity); Chkb (O54783; physiological direction left-to-right; by similarity); Chka (Q01134; physiological direction left-to-right; by similarity)

Literature: PMID:19915674, PMID:11044454, PMID:10329685

Enzyme classification: EC 2.7.1.82, ethanolamine kinase
Gene Ontology function: GO:0004305 ethanolamine kinase activity
Cross-references: MetaCyc ETHANOLAMINE-KINASE-RXN; Reactome R-HSA-1483222.2; KEGG R01468
Rhea entry RHEA:13069.
